Organism: Bacillus anthracis

Sub-pathway: UMP from uracil
Step 1 of 1: Uracil phosphoribosyltransferase, gene upp (BA_5557), UniProt Q81JY5, EC 2.4.2.9
  UMP + diphosphate = 5-phospho-alpha-D-ribose 1-diphosphate + uracil [RHEA:13017]
  Cofactors: Mg(2+)
  Regulation: Allosterically activated by GTP.
  Evidence for the pathway: by sequence model

Sub-pathway: UMP from uridine
Step 1 of 1: Uridine kinase, gene udk (BA_4608), UniProt Q81LK8, EC 2.7.1.48
  uridine + ATP = UMP + ADP + H(+) [RHEA:16825]
  cytidine + ATP = CMP + ADP + H(+) [RHEA:24674]
  Location: Cytoplasm
  Evidence for the pathway: by sequence model

Pathway: UMP biosynthesis via salvage pathway (pyrimidine metabolism) in Bacillus anthracis.
